Organism: Escherichia coli K-12
Assembly: Heterotetramer

Components:
1. lptB (Lipopolysaccharide export system ATP-binding protein LptB, UniProt P0A9V1), 2 copies
2. lptG (Lipopolysaccharide export system permease protein LptG, UniProt P0ADC6), 1 copy
3. lptF (Lipopolysaccharide export system permease protein LptF, UniProt P0AF98), 1 copy

EC: 7.5.2
PDB structures: 6mi8, 6MHZ, 6MHU
EMDB maps: EMD-9126, EMD-9124, EMD-9118
Evidence: physical interaction evidence used in manual assertion (ECO:0000353); intact:EBI-7041099
References: PMID 30201863, PMID 30894744

Complex: lptBFG LPS ABC transporter complex
Complex Portal accession: CPX-3861
Also called: lptB2FG complex

Required for the assembly of the dense outer membrane coating of lipopolysaccharides (LPS) required by Gram-negative bacteria to protect themselves from chemical stressors. Part of a seven-subunit assembly that spans the cellular envelope. Extracts LPS from the outer leaflet of the inner membrane and provides the energy to drive its transport across the inner membrane, periplasm and into the outer membrane through an ATPase-dependent mechanism. The cytoplasmic nucleotide-binding domain of the lptB dimer hydrolyzes ATP to switch the substrate cavity of the transmembrane domains of the lptF/G dimer between inward- and outward-facing conformations. LPS then crosses the periplasm along a continuous hydrophobic groove formed by lptC (P0ADV9), lptA (P0ADV1) and lptD (P31554). The lptDE complex (CPX-1093) subsequently sorts LPS to the outer leaflet of the outer membrane.

Properties: lptC associates with lptBFG and LPS laterally enters the inner cavity of the complex where is is recognized through relatively weak interactions with the transmembrane domains (TMDs) TMDs of lptF, lptG abd lptC. The TMD of lptC then appears to dissociate from the interface and the TMDs rearrange to tightly bind LPS. ATP binding causes lptB dimerization and inward movement of the TMDs, which leads to the expulsion of LPS, a ‘lock and squeeze’ mechanism.

Gene Ontology: Gram-negative-bacterium-type cell outer membrane assembly (GO:0043165); lipopolysaccharide-transporting ATPase activity (GO:0015437); ATP-binding cassette (ABC) transporter complex (GO:0043190); ATP binding (GO:0005524); membrane (GO:0016020); lipopolysaccharide transport (GO:0015920); lipopolysaccharide binding (GO:0001530)